Reaction: 17-methyl-hexa-decanoyl-ACP (MNXM1091639) + NADP(+) (MNXM5) = 17-methyl-trans-hexa-dec-2-enoyl-ACP (MNXM1091640) + NADPH (MNXM738702)
Not balanced or not checked.
Compounds:
- 17-methyl-hexa-decanoyl-ACP (MNXM1091639; biggM:17mhdACP)
- NADP(+) (MNXM5; chebi:58349), C21H25N7O17P3, charge -3, SMILES NC(=O)C1=CC=C[N+]([C@@H]2O[C@H](COP(=O)([O-])OP(=O)([O-])OC[C@H]3O[C@@H](N4C=NC5=C4N=CN=C5N)[C@H](OP(=O)([O-])[O-])[C@@H]3O)[C@@H](O)[C@H]2O)=C1
- 17-methyl-trans-hexa-dec-2-enoyl-ACP (MNXM1091640; biggM:17mthdeACP)
- NADPH (MNXM738702; chebi:57783), C21H26N7O17P3, charge -4, SMILES NC(=O)C1=CN([C@@H]2O[C@H](COP(=O)([O-])OP(=O)([O-])OC[C@H]3O[C@@H](N4C=NC5=C4N=CN=C5N)[C@H](OP(=O)([O-])[O-])[C@@H]3O)[C@@H](O)[C@H]2O)C=CC1

The same reaction in each source database:
- BiGG: Nicotinamide adenine dinucleotide phosphate + 17-methyl-hexa-decanoyl-ACP = H+ + Nicotinamide adenine dinucleotide phosphate - reduced + 17-methyl-trans-hexa-dec-2-enoyl-ACP

Names: 17-methyl-trans-hexa-dec-2-enoyl-ACP NAD

Source identifiers: BiGG 17MTHEAO
MetaNetX MNXR153832
